# mmu-miR-466f-5p

Organism: Mus musculus
Source: miRTarBase
Content: experimentally tested microRNA to target interactions; genes are those of the organism named

Weak evidence from HITS-CLIP, PMID 19536157 (1):
- Atm (ataxia telangiectasia mutated)

Weak evidence from HITS-CLIP, PMID 21258322 (2):
- Baz2b (bromodomain adjacent to zinc finger domain, 2B)
- Tmem236 (transmembrane protein 236)

Weak evidence from HITS-CLIP, PMID 23142080 (2):
- 1700001K19Rik (RIKEN cDNA 1700001K19 gene)
- Emc3 (ER membrane protein complex subunit 3)

Weak evidence from HITS-CLIP, PMID 23597149 (8):
- Ceacam1 (CEA cell adhesion molecule 1)
- Chst2 (carbohydrate sulfotransferase 2)
- Eogt (EGF domain specific O-linked N-acetylglucosamine transferase)
- Fhod1 (formin homology 2 domain containing 1)
- Map3k7 (mitogen-activated protein kinase kinase kinase 7)
- Mill1 (MHC I like leukocyte 1)
- Thsd4 (thrombospondin, type I, domain containing 4)
- Zfp641 (zinc finger protein 641)

Weak evidence from HITS-CLIP, PMID 25083871 (11):
Ccdc169 Fam169b Gdpgp1 Ltf Mfap3l Neu1 Pogk Pten Rasal2 Rsbn1l Srp72
